ACYL_LIPID_METABOLISM_FAMILY_PATATIN-LIKE_ACYL-HYDROLASE
Arabidopsis thaliana, PlantGSEA

Acyl Lipid Metabolism Family ,Patatin-like Acyl-Hydrolase

Collection: other

Genes (12):
AT5G43590, PLP4, PLP9, PLA2A, SDP1, PLP6, PLP8, AT1G33270, SDP1-LIKE, PLP5, PLP1, pPLAIIIbeta
